# Adrenal medulla
Organism: Homo sapiens
Source: UniProt tissue, tissue

Members (17):
2, ADCY1, ADM, AKAP5, C4A, C4B, CHGB, CNIH1, GET3, IL17RD, MYRIP, PLGRKT, RASAL1, SCGN, STC1, THADA, TRERF1